# diphosphoinositol-polyphosphate diphosphatase
EC 3.6.1.52
Class: Hydrolases > Acting on acid anhydrides > In phosphorus-containing anhydrides
Systematic name: diphospho-myo-inositol-polyphosphate diphosphohydrolase
Also called: diphosphoinositol-polyphosphate phosphohydrolase; DIPP

Reaction:
  diphospho-myo-inositol polyphosphate + H2O = myo-inositol polyphosphate + phosphate

Reactions in KEGG:
  Diphospho-myo-inositol polyphosphate + H2O <=> myo-Inositol polyphosphate + Orthophosphate (R05777)
  5-PP-InsP5 + H2O <=> Phytic acid + Orthophosphate (R05779)

Substrates:
  diphospho-myo-inositol polyphosphate; H2O

Products:
  myo-inositol polyphosphate; phosphate

Comment:
  This enzyme hydrolyses the diphosphate bond, leaving a phospho group where a diphospho group had been. It can also act on bis(adenosine) diphosphate.

Orthologs:
  Asfivirus mRNA-decapping protein g5R (D250R, K26430)
  diphosphoinositol-polyphosphate diphosphatase (K07766): human NUDT4, NUDT3, NUDT10, NUDT4B, NUDT11; budding yeast DDP1; Arabidopsis NUDT12, NUDT18, NUDT4, NUDT21, NUDT17, NUDT16, NUDX13

History:
  EC 3.6.1.52 created 2002

References:
  Safrany ST et al. A novel context for the 'MutT' module, a guardian of cell integrity, in a diphosphoinositol polyphosphate phosphohydrolase. EMBO J 17:6599-607 (1998) PMID:9822604
  Caffrey JJ et al. Discovery of molecular and catalytic diversity among human diphosphoinositol-polyphosphate phosphohydrolases. An expanding Nudt family. J Biol Chem 275:12730-6 (2000) PMID:10777568
